Reaction: 3-Hydroxy Trans7,10-Hexadecadienoyl Carnitine + CoA = (R)-carnitine + 3-Hydroxy Trans7,10-Hexadecadienoyl Coenzyme A
Not balanced or not checked.
Compounds:
- 3-Hydroxy Trans7,10-Hexadecadienoyl Carnitine (MNXM1091938; biggM:3thexddcoacrn)
- CoA (MNXM727276; chebi:57287), C21H32N7O16P3S, charge -4, SMILES CC(C)(COP(=O)([O-])OP(=O)([O-])OC[C@H]1O[C@@H](N2C=NC3=C2N=CN=C3N)[C@H](O)[C@@H]1OP(=O)([O-])[O-])[C@@H](O)C(=O)NCCC(=O)NCCS
- (R)-carnitine (MNXM1105737; chebi:16347), C7H15NO3, charge 0, SMILES C[N+](C)(C)C[C@H](O)CC(=O)[O-]
- 3-Hydroxy Trans7,10-Hexadecadienoyl Coenzyme A (MNXM744445; biggM:3thexddcoa), C37H58N7O18P3S, charge -4, SMILES CCCCC/C=C/CC=CCCCC(O)CC(=O)SCCNC(=O)CCNC(=O)[C@H](O)C(C)(C)COP(=O)([O-])OP(=O)([O-])OC[C@H]1O[C@@H](N2C=NC3=C2N=CN=C3N)[C@H](O)[C@@H]1OP(=O)([O-])[O-]

The same reaction in each source database:
- BiGG: Coenzyme A + 3-Hydroxy Trans7,10-Hexadecadienoyl Carnitine = L-Carnitine + 3-Hydroxy Trans7,10-Hexadecadienoyl Coenzyme A

Names: Production of 3-Hydroxy Hexadecadienoyl Carnitine

Source identifiers: BiGG C162OHc
MetaNetX MNXR155001
